Glyceraldehyde-3-phosphate dehydrogenase (gene (REFSEQ) GLYCERALDEHYDE-3-PHOSPHATE DEHYDROGENASE (PHOSPHORYLATING), UniProt P20287, HMDBP13112); also called GAPDH, Major larval surface antigen, P-37

Organism: Schistosoma mansoni
EC: 1.2.1.12
Specific function: This antigen is associated with human resistance to schistosomiasis.
Domains: Gp_dh_C (PF02800), Gp_dh_N (PF00044)

Reactions:
reaction R01061 (experimental data)

Pathways:
Biosynthesis of amino acids (map01230); Carbon metabolism (map01200); glycolysis; Glycolysis / Gluconeogenesis (map00010)

Gene Ontology:
Biological process: glucose metabolic process; glycolysis
Molecular function: glyceraldehyde-3-phosphate dehydrogenase (NAD+) (phosphorylating) activity; NAD binding; NADP binding

References:
PMID 2584935